MNXR133443: xylan 1,4-beta-xylosidase

Reaction: 2-Nitrophenyl-beta-D-xylopyranoside + H2O = H(+) + 2-nitrophenol + aldehydo-D-xylose
Mass and charge balanced.
Compounds:
- 2-Nitrophenyl-beta-D-xylopyranoside (MNXM165993; sabiorkM:22883), C11H13NO7, charge 0, SMILES O=[N+]([O-])C1=CC=CC=C1OC1OCC(O)C(O)C1O
- H2O (WATER; mnx:WATER), H2O, charge 0, SMILES [H]O[H]
- H(+) (MNXM1; mnx:PROTON), H, charge 1, SMILES [H+]
- 2-nitrophenol (MNXM3468; chebi:57703), C6H4NO3, charge -1, SMILES O=[N+]([O-])C1=C([O-])C=CC=C1
- aldehydo-D-xylose (MNXM734573; chebi:15936), C5H10O5, charge 0, SMILES O=C[C@H](O)[C@@H](O)[C@H](O)CO
EC numbers: 3.2.1.37 (xylan 1,4-beta-xylosidase)

The same reaction in each source database:
- SABIO-RK 7748: H2O + 2-Nitrophenyl-beta-D-xylopyranoside = D-Xylose + o-Nitrophenol
